Relations of Homo sapiens STS in Recon X, through Pathway Commons
The pairs below are inferred automatically from reactions and complexes. Any citations are for those, not for the pair itself.

STS catalyses a step that follows the step catalysed by ABCA1 [PMID 1606923, 10049998, 10655069, 12600718]; AKR1C4 [PMID 1119805, 1606923, 2383427, 2969800, 7650035, 10049998 and 2 more]; ARSA [PMID 1606923, 2562955, 2969800, 10049998, 11886493]; CYP17A1 [PMID 1606923, 7893148, 10049998, 16030167, 16054388, 17194026 and 1 more]; DHCR24 [PMID 1606923, 6833883, 10049998, 17015489, 17984220, 18216769 and 2 more]; DHCR7 [PMID 1606923, 10049998, 15670717]; GALNS [PMID 39554, 1606923, 1755850, 1794986, 1953646, 2111707 and 10 more]; GLB1 [PMID 39554, 1606923, 1755850, 1794986, 1953646, 2111707 and 10 more]; HEXA [PMID 1606923, 2969800, 8993162, 10049998, 10336991, 11707436 and 2 more]; HEXB [PMID 1606923, 2969800, 8993162, 10049998, 10336991, 11707436 and 2 more]; HSD3B1 [PMID 10487690, 11134149, 11886493]; HSD3B2 [PMID 10487690, 11134149, 11886493]; NEU1 [PMID 39554, 1606923, 1755850, 1794986, 1953646, 2111707 and 10 more]; SGSH [PMID 1606923, 2969800, 7493035, 8993162, 9405287, 10049998 and 1 more]; SLC13A4 [PMID 1606923, 2969800, 10049998, 10535998, 11886493, 15607730]; SLC25A10 [PMID 1606923, 2969800, 4441366, 10049998, 11886493, 14598172]; SLC26A1 [PMID 1606923, 2969800, 10049998, 11886493, 12759755]; SLC26A11 [PMID 1606923, 2969800, 10049998, 11886493, 12759755]; SLC26A2 [PMID 1606923, 2969800, 10049998, 11886493, 12759755]; SLC26A3 [PMID 1606923, 2969800, 10049998, 11886493, 12759755]; SLC26A7 [PMID 1606923, 2969800, 10049998, 11886493, 12759755]; SLC26A9 [PMID 1606923, 2969800, 10049998, 11886493, 12759755]; SLCO1A2 [PMID 2668275, 6957717, 9007731, 9334206, 12507753]; SLCO1B1 [PMID 2668275, 6957717, 9007731, 9334206, 12507753]; SLCO1C1 [PMID 2668275, 6957717, 9007731, 9334206, 12507753].
STS catalyses a step that follows the step catalysed by SLCO2B1 [PMID 2668275, 6957717, 9007731, 9334206, 12507753]; SLCO3A1 [PMID 2668275, 6957717, 9007731, 9334206, 12507753]; SLCO4A1 [PMID 2668275, 6957717, 9007731, 9334206, 12507753]; SRD5A1 [PMID 2339109, 11886493]; SRD5A2 [PMID 2339109, 11886493]; STARD3 [PMID 1606923, 10049998, 12070139, 12370263, 12770731]; SULT1E1 [PMID 1588921, 2668275, 6957717, 8185618, 11535246]; SULT2A1 [PMID 1588921, 1606923, 2668275, 6957717, 9799594, 10049998 and 6 more]; SULT2B1 [PMID 1606923, 9799594, 10049998, 12145317, 16855051]; SUOX [PMID 1606923, 2969800, 10049998, 11886493, 14729666]; UROD [PMID 1606923, 2969800, 4424886, 4441366, 5099217, 8329439 and 4 more].
STS catalyses a step that precedes the step catalysed by ABCA1 [PMID 1606923, 10049998, 10655069, 12600718]; AKR1C4 [PMID 2969800, 7650035, 14643063]; CH25H [PMID 1606923, 10049998]; CYP17A1 [PMID 1606923, 7578007, 7893148, 10049998, 12915666]; CYP1A2 [PMID 2668275, 6957717, 10337002, 12038704]; CYP1B1 [PMID 2668275, 6957717, 10337002, 12038704]; CYP2A13 [PMID 2668275, 6957717, 10337002, 12038704]; CYP2A6 [PMID 2668275, 6957717, 10337002, 12038704]; CYP2B6 [PMID 2668275, 6957717, 10337002, 12038704]; CYP2C18 [PMID 2668275, 6957717, 10337002, 12038704]; CYP2C9 [PMID 2668275, 6957717, 10337002, 12038704]; CYP2D6 [PMID 2668275, 6957717, 10337002, 12038704]; CYP2E1 [PMID 2668275, 6957717, 10337002, 12038704]; CYP2F1 [PMID 2668275, 6957717, 10337002, 12038704]; CYP2J2 [PMID 2668275, 6957717, 10337002, 12038704]; CYP2S1 [PMID 2668275, 6957717, 10337002, 12038704]; CYP3A4 [PMID 1449532, 2668275, 6957717, 9380738, 10337002, 12038704 and 2 more]; CYP3A43 [PMID 2668275, 6957717, 10337002, 12038704]; CYP3A7 [PMID 2668275, 6957717, 10337002, 12038704, 15845858, 15937338 and 3 more]; CYP46A1 [PMID 1606923, 10049998]; CYP4B1 [PMID 2668275, 6957717, 10337002, 12038704]; CYP4F11 [PMID 2668275, 6957717, 10337002, 12038704]; CYP4F12 [PMID 2668275, 6957717, 10337002, 12038704]; CYP4F8 [PMID 2668275, 6957717, 10337002, 12038704]; CYP4X1 [PMID 2668275, 6957717, 10337002, 12038704].
STS catalyses a step that precedes the step catalysed by CYP4Z1 [PMID 2668275, 6957717, 10337002, 12038704]; CYP7A1 [PMID 1606923, 10049998]; GALNS [PMID 39554, 1606923, 1755850, 1794986, 1953646, 2111707 and 10 more]; GLB1 [PMID 39554, 1606923, 1755850, 1794986, 1953646, 2111707 and 10 more]; HSD17B1 [PMID 2668275, 6957717, 12943747, 16054388, 18855374]; HSD17B2 [PMID 2668275, 6957717, 8099587, 16054388]; HSD17B7 [PMID 2668275, 2969800, 6957717, 12732193, 14643063, 16054388]; HSD17B8 [PMID 2668275, 6957717, 12943747]; HSD3B1 [PMID 1606923, 2770297, 10049998, 10487690, 11134149, 11886493 and 4 more]; HSD3B2 [PMID 1606923, 2668275, 2770297, 6957717, 10049998, 10487690 and 5 more]; NEU1 [PMID 39554, 1606923, 1755850, 1794986, 1953646, 2111707 and 10 more]; PAPSS1 [PMID 1606923, 2668275, 2969800, 6957717, 9668121, 10049998 and 3 more]; PAPSS2 [PMID 1606923, 2668275, 2969800, 6957717, 9668121, 10049998 and 3 more]; SLC13A4 [PMID 1606923, 2668275, 2969800, 6957717, 10049998, 10535998 and 2 more]; SLC25A10 [PMID 1606923, 2668275, 2969800, 4441366, 6957717, 10049998 and 2 more]; SOAT1 [PMID 1606923, 8407899, 10049998, 15850387]; SOAT2 [PMID 1606923, 10049998]; STARD3 [PMID 1606923, 10049998, 12070139, 12370263, 12770731]; SULT1E1 [PMID 1588921, 2668275, 6957717, 8185618, 11535246, 16054388]; SULT2A1 [PMID 1588921, 1606923, 2668275, 6957717, 9799594, 10049998 and 16 more]; SULT2B1 [PMID 1606923, 9799594, 10049998, 12145317, 16054388, 16855051]; UGT1A1 [PMID 2765556, 3988241, 7263841, 8333863, 8767510, 11861502]; UGT1A10 [PMID 2668275, 2765556, 2969800, 3988241, 6957717, 7263841 and 7 more]; UGT1A4 [PMID 2765556, 3988241, 7263841, 8333863, 8767510, 11861502]; UGT1A5 [PMID 2765556, 3988241, 7263841, 8333863, 8767510, 11861502].
STS catalyses a step that precedes the step catalysed by UGT2B10 [PMID 2765556, 3988241, 7263841, 8333863, 8767510, 11861502]; UGT2B11 [PMID 2765556, 3988241, 7263841, 8333863, 8767510, 11861502]; UGT2B15 [PMID 2765556, 3988241, 7263841, 8333863, 8767510, 11861502]; UGT2B17 [PMID 2765556, 2969800, 3988241, 7263841, 8333863, 8767510 and 5 more]; UGT2B28 [PMID 2765556, 2969800, 3988241, 7263841, 8333863, 8767510 and 6 more]; UGT2B4 [PMID 2765556, 3988241, 7263841, 8333863, 8767510, 11861502]; UGT2B7 [PMID 2765556, 2969800, 3988241, 7263841, 8333863, 8767510 and 5 more]; UROD [PMID 1606923, 2668275, 2969800, 4424886, 4441366, 5099217 and 6 more].
STS controls consumption of 17alpha-hydroxypregnenolone [PMID 1606923, 10049998, 16054388]; 17alpha-hydroxypregnenolone 3-sulfate [PMID 1606923, 10049998]; 17beta-hydroxy-5alpha-androstan-3-one [PMID 11886493]; 3,3'-diiodo-L-thyronine [PMID 2765556, 3988241, 7263841, 8767510, 11861502]; 3,5-Diiodothyronine [PMID 2765556, 3988241, 7263841, 8767510, 11861502]; 5alpha-Dihydrotestosterone sulfate [PMID 11886493]; androsterone [PMID 2969800]; androsterone sulfate [PMID 2969800]; cholesterol [PMID 1606923, 10049998]; cholesterol sulfate [PMID 1606923, 10049998]; dehydroepiandrosterone sulfate(1-) [PMID 2668275, 6957717]; estrone 3-sulfate(1-) [PMID 2668275, 6957717]; pregnenolone [PMID 1606923, 10049998]; pregnenolone sulfate [PMID 1606923, 10049998]; sulfate [PMID 1606923, 2765556, 2969800, 3988241, 7263841, 8767510 and 3 more].
STS controls production of 17alpha-hydroxypregnenolone [PMID 1606923, 10049998]; 17alpha-hydroxypregnenolone 3-sulfate [PMID 1606923, 10049998]; 17beta-hydroxy-5alpha-androstan-3-one [PMID 11886493]; 3,3'-diiodo-L-thyronine [PMID 2765556, 3988241, 7263841, 8767510, 11861502]; 3,5-Diiodothyronine [PMID 2765556, 3988241, 7263841, 8767510, 11861502]; 5alpha-Dihydrotestosterone sulfate [PMID 11886493]; androsterone [PMID 2969800]; androsterone sulfate [PMID 2969800]; cholesterol [PMID 1606923, 10049998]; cholesterol sulfate [PMID 1606923, 10049998]; dehydroepiandrosterone [PMID 2668275, 6957717, 16054388]; estrone [PMID 2668275, 6957717, 16054388]; pregnenolone [PMID 1606923, 10049998]; pregnenolone sulfate [PMID 1606923, 10049998]; sulfate [PMID 1539590, 1606923, 2668275, 2765556, 2953589, 2969800 and 9 more].